Regulon: DgoR regulon
Species: Chromohalobacter salexigens DSM 3043
Database: RegPrecise 3
Biological process: Galactonate utilization
Effector: Galactonate
Regulator family: GntR/Others
Regulator locus tag: Csal_2616
Regulog: DgoR - Oceanospirillales/Alteromonadales
Regulator type: Transcription factor
Regulation mode: repressor
Size: 2 genes in 1 operons
Method: comparative genomics reconstruction; positions are relative to the first gene's start codon

Regulated operons:
- dgoA-dgoK. Site: TTGTTCTACAA at -188 (score 4.1). Genes: dgoA (Csal_2606): 2-dehydro-3-deoxyphosphogalactonate aldolase (EC 4.1.2.21); dgoK (Csal_2605): 2-dehydro-3-deoxygalactonokinase.
